MNXR164996: reaction in the MetaNetX namespace

Reaction: C-terminal proteinogenic amino-acid residue (MNXM729060) + a (2-aminoprop-2-enoyl)-[protein] (MNXM743738) = a [protein]-ester intermediate (MNXM744025)
Not balanced or not checked.
Compounds:
- C-terminal proteinogenic amino-acid residue (MNXM729060; chebi:90782), C2H2NO2*2, charge -1, SMILES [*]N[C@@H]([*])C(=O)[O-]
- a (2-aminoprop-2-enoyl)-[protein] (MNXM743738; metacycM:2-Aminoprop-2-Enoyl-Protein), C3H5NO*, charge 1, SMILES [*]C(=O)C(=C)[NH3+]
- a [protein]-ester intermediate (MNXM744025; metacycM:Pyruvoyl-Group-Ester-Intermediate), C5H8N2O3*3, charge 1, SMILES [*]NC([*])C(=O)OCC([NH3+])C([*])=O

The same reaction in each source database:
- MetaCyc RXN-20654: a [protein]-ester intermediate => a (2-aminoprop-2-enoyl)-[protein] + a [protein] C-terminal amino acid + H+
